Reaction: Reduced glutathione + 1-Nitronaphthalene-5,6-oxide <-> 1-Nitro-5-hydroxy-6-glutathionyl-5,6-dihydronaphthalene (SABIO-RK)